Curated chemical-gene interactions, Comparative Toxicogenomics Database (part 5 of 10)
Organism: Mus musculus

- NFKBIA protein affects the susceptibility to the compound (PMID 15746559)
- Rosmarinic Acid inhibits the reaction [the compound results in increased degradation of NFKBIA protein] (PMID 21526214)
- ambrisentan inhibits the reaction [the compound results in increased expression of NGFR protein] (PMID 39892498)
- actinonin inhibits the reaction [the compound results in increased cleavage of NID1 protein] (PMID 25957482)
- [the compound co-treated with RELB mutant form co-treated with TNF protein] results in increased expression of NIPAL1 mRNA (PMID 23625948)
- [Etoposide co-treated with the compound co-treated with Bleomycin] results in decreased expression of NIT2 protein (PMID 29733421)
- [the compound co-treated with RELB mutant form] results in increased expression of NKAIN1 mRNA (PMID 23625948)
- 3-(5-(2,3-dichlorophenyl)-1H-tetrazol-1-yl)methylpyridine inhibits the reaction [the compound results in increased expression of NLRP3 protein] (PMID 25308879)
- ginsenoside Rg3 inhibits the reaction [the compound results in increased expression of NLRP3 protein] (PMID 34423507)
- [Phosphorus, Dietary co-treated with 1-(4-(6-bromobenzo(1,3)dioxol-5-yl)-3a,4,5,9b-tetrahydro-3H-cyclopenta(c)quinolin-8-yl)ethanone] inhibits the reaction [the compound results in increased expression of NLRP3 protein] (PMID 38795875)
- NLRX1 protein results in increased susceptibility to the compound (PMID 29454061)
- 2-(4-(2-carboxyethyl)phenethylamino)-5'-N-ethylcarboxamidoadenosine inhibits the reaction [[Phosphorus, Dietary co-treated with the compound] results in increased expression of NOS2 protein] (PMID 39332792)
- anemoside B4 inhibits the reaction [the compound results in increased expression of NOS2 protein] (PMID 32991863)
- bicyclol inhibits the reaction [the compound results in increased expression of NOS2 protein] (PMID 18956176)
- Carnosine inhibits the reaction [the compound results in increased expression of NOS2 protein] (PMID 29191451)
- the compound inhibits the reaction [[9,10-Dimethyl-1,2-benzanthracene co-treated with Croton Oil] results in increased expression of NOS2 mRNA] (PMID 37352108)
- the compound inhibits the reaction [[9,10-Dimethyl-1,2-benzanthracene co-treated with Croton Oil] results in increased expression of NOS2 protein] (PMID 37352108)
- the compound promotes the reaction [NPPC protein inhibits the reaction [[9,10-Dimethyl-1,2-benzanthracene co-treated with Croton Oil] results in increased expression of NOS2 mRNA]] (PMID 37352108)
- the compound promotes the reaction [NPPC protein inhibits the reaction [[9,10-Dimethyl-1,2-benzanthracene co-treated with Croton Oil] results in increased expression of NOS2 protein]] (PMID 37352108)
- [the compound results in increased expression of NOS2 protein] which results in increased chemical synthesis of Nitric Oxide (PMID 20942565)
- coenzyme Q10 inhibits the reaction [the compound results in increased expression of NOS2 protein] (PMID 20510337)
- diphenylmethyl selenocyanate inhibits the reaction [[the compound results in increased expression of NOS2 protein] which results in increased chemical synthesis of Nitric Oxide] (PMID 20942565)
- Hemin inhibits the reaction [the compound results in increased expression of NOS2 protein] (PMID 27815112)
- NPPC protein promotes the reaction [the compound inhibits the reaction [[9,10-Dimethyl-1,2-benzanthracene co-treated with Croton Oil] results in increased expression of NOS2 mRNA]] (PMID 37352108)
- NPPC protein promotes the reaction [the compound inhibits the reaction [[9,10-Dimethyl-1,2-benzanthracene co-treated with Croton Oil] results in increased expression of NOS2 protein]] (PMID 37352108)
- [Phosphorus, Dietary co-treated with the compound] results in increased expression of NOS2 protein (PMID 39332792)
- Thioctic Acid inhibits the reaction [the compound results in increased expression of NOS2] (PMID 21763304)
- 2-(4-(2-carboxyethyl)phenethylamino)-5'-N-ethylcarboxamidoadenosine inhibits the reaction [[Phosphorus, Dietary co-treated with the compound] results in decreased expression of NOS3 protein] (PMID 39332792)
- ambrisentan inhibits the reaction [the compound results in decreased expression of NOS3 protein] (PMID 39892498)
- [Phosphorus, Dietary co-treated with the compound] results in decreased expression of NOS3 protein (PMID 39332792)
- nutlin 3 inhibits the reaction [the compound results in increased expression of NOTCH1 protein] (PMID 32856486)
- Acetylcysteine inhibits the reaction [salubrinal results in increased expression of [the compound results in increased expression of NOX4 protein]] (PMID 21616140)
- [the compound co-treated with Lutein] results in decreased expression of NOX4 mRNA (PMID 24865317)
- the compound promotes the reaction [TRP53 protein binds to NOX4 promoter] (PMID 26768586)
- ginkgolide B inhibits the reaction [the compound promotes the reaction [TRP53 protein binds to NOX4 promoter]] (PMID 26768586)
- ginkgolide B inhibits the reaction [the compound results in increased expression of NOX4 mRNA] (PMID 26768586)
- ginkgolide B inhibits the reaction [the compound results in increased expression of NOX4 protein] (PMID 26768586)
- hesperetin inhibits the reaction [the compound results in increased expression of NOX4 protein] (PMID 31153982)
- salubrinal results in increased expression of [the compound results in increased expression of NOX4 protein] (PMID 21616140)
- TRP53 protein inhibits the reaction [ginkgolide B inhibits the reaction [the compound promotes the reaction [TRP53 protein binds to NOX4 promoter]]] (PMID 26768586)
- TRP53 protein inhibits the reaction [ginkgolide B inhibits the reaction [the compound results in increased expression of NOX4 mRNA]] (PMID 26768586)
- [the compound co-treated with Lutein] results in decreased expression of NOXO1 mRNA (PMID 24865317)
- the compound promotes the reaction [NPPC protein inhibits the reaction [[9,10-Dimethyl-1,2-benzanthracene co-treated with Croton Oil] results in increased expression of PCNA mRNA]] (PMID 37352108)
- the compound promotes the reaction [NPPC protein inhibits the reaction [[9,10-Dimethyl-1,2-benzanthracene co-treated with Croton Oil] results in increased expression of PCNA protein]] (PMID 37352108)
- the compound promotes the reaction [NPPC protein inhibits the reaction [[9,10-Dimethyl-1,2-benzanthracene co-treated with Croton Oil] results in increased expression of PTGS2 mRNA]] (PMID 37352108)
- the compound promotes the reaction [NPPC protein inhibits the reaction [[9,10-Dimethyl-1,2-benzanthracene co-treated with Croton Oil] results in increased expression of PTGS2 protein]] (PMID 37352108)
- the compound promotes the reaction [NPPC protein inhibits the reaction [[9,10-Dimethyl-1,2-benzanthracene co-treated with Croton Oil] results in increased expression of RELA protein]] (PMID 37352108)
- the compound promotes the reaction [NPPC protein inhibits the reaction [[9,10-Dimethyl-1,2-benzanthracene co-treated with Croton Oil] results in increased expression of TNF mRNA]] (PMID 37352108)
- the compound promotes the reaction [NPPC protein inhibits the reaction [[9,10-Dimethyl-1,2-benzanthracene co-treated with Croton Oil] results in increased expression of VEGFA mRNA]] (PMID 37352108)
- NPPC protein promotes the reaction [the compound inhibits the reaction [[9,10-Dimethyl-1,2-benzanthracene co-treated with Croton Oil] results in increased expression of PCNA mRNA]] (PMID 37352108)
- NPPC protein promotes the reaction [the compound inhibits the reaction [[9,10-Dimethyl-1,2-benzanthracene co-treated with Croton Oil] results in increased expression of PCNA protein]] (PMID 37352108)
- NPPC protein promotes the reaction [the compound inhibits the reaction [[9,10-Dimethyl-1,2-benzanthracene co-treated with Croton Oil] results in increased expression of PTGS2 mRNA]] (PMID 37352108)
- NPPC protein promotes the reaction [the compound inhibits the reaction [[9,10-Dimethyl-1,2-benzanthracene co-treated with Croton Oil] results in increased expression of PTGS2 protein]] (PMID 37352108)
- NPPC protein promotes the reaction [the compound inhibits the reaction [[9,10-Dimethyl-1,2-benzanthracene co-treated with Croton Oil] results in increased expression of RELA protein]] (PMID 37352108)
- NPPC protein promotes the reaction [the compound inhibits the reaction [[9,10-Dimethyl-1,2-benzanthracene co-treated with Croton Oil] results in increased expression of TNF mRNA]] (PMID 37352108)
- NPPC protein promotes the reaction [the compound inhibits the reaction [[9,10-Dimethyl-1,2-benzanthracene co-treated with Croton Oil] results in increased expression of VEGFA mRNA]] (PMID 37352108)
- [2-tert-butylhydroquinone co-treated with the compound] results in increased expression of NQO1 mRNA (PMID 32428544)
- [the compound co-treated with Lutein] results in increased expression of NQO1 mRNA (PMID 24865317)
- hesperetin inhibits the reaction [the compound results in decreased expression of NQO1 protein] (PMID 31153982)
- NQO1 gene mutant form inhibits the reaction [the compound results in increased expression of PARP1 protein] (PMID 26723870)
- NQO1 gene mutant form inhibits the reaction [the compound results in increased expression of SIRT1 protein] (PMID 26723870)
- NQO1 gene mutant form results in increased susceptibility to the compound (PMID 26723870)
- NQO1 protein affects the reaction [the compound results in increased expression of RAD51 protein] (PMID 26723870)
- salvianolic acid B inhibits the reaction [the compound results in decreased expression of NQO1 mRNA] (PMID 33952797)
- Aspirin inhibits the reaction [the compound results in decreased expression of NRF1 protein] (PMID 37179038)
- [the compound co-treated with RELB mutant form] results in decreased expression of NRIP2 mRNA (PMID 23625948)
- [the compound co-treated with RELB mutant form co-treated with TNF protein] results in decreased expression of NT5C2 mRNA (PMID 23625948)
- [the compound co-treated with Lutein] results in decreased expression of NUDT15 mRNA (PMID 24865317)
- NUMB protein affects the reaction [the compound results in increased expression of TNF mRNA] (PMID 32888910)
- NUMB protein affects the susceptibility to the compound (PMID 32888910)
- Lutein inhibits the reaction [the compound results in increased expression of NXN mRNA] (PMID 24865317)
- [Etoposide co-treated with the compound co-treated with Bleomycin] results in decreased expression of OAT protein (PMID 29733421)
- [N-(oxo-5,6-dihydrophenanthridin-2-yl)-N,N-dimethylacetamide hydrochloride co-treated with the compound] results in increased expression of OPA1 protein alternative form (PMID 31133874)
- [the compound co-treated with RELB mutant form co-treated with TNF protein] results in decreased expression of OXCT1 mRNA (PMID 23625948)
- [the compound co-treated with RELB mutant form co-treated with TNF protein] results in decreased expression of P3H2 mRNA (PMID 23625948)
- [the compound co-treated with Vinorelbine] results in decreased expression of PAK5 mRNA (PMID 21544650)
- [the compound co-treated with Lutein] results in decreased expression of PARK7 mRNA (PMID 24865317)
- arachidonyl-2-chloroethylamide inhibits the reaction [the compound results in increased cleavage of PARP1 protein] (PMID 31256211)
- aucubin inhibits the reaction [the compound results in increased cleavage of PARP1 protein] (PMID 32504734)
- Curcumin inhibits the reaction [the compound results in increased expression of PARP1 protein] (PMID 36178099)
- cyclohexyl carbamic acid 3'-carbamoylbiphenyl-3-yl ester inhibits the reaction [the compound results in increased cleavage of PARP1 protein] (PMID 31256211)
- erdosteine inhibits the reaction [the compound results in increased cleavage of PARP1 protein] (PMID 26193055)
- [Nicotinamide Mononucleotide co-treated with the compound] results in decreased expression of PARP1 protein (PMID 34089817)
- N-(oxo-5,6-dihydrophenanthridin-2-yl)-N,N-dimethylacetamide hydrochloride inhibits the reaction [the compound results in increased activity of PARP1 protein] (PMID 25806124)
- Oleanolic Acid inhibits the reaction [the compound results in increased cleavage of PARP1 protein] (PMID 31306688)
- PRMT3 protein affects the reaction [the compound results in increased cleavage of PARP1 protein] (PMID 31256211)
- SB 216763 inhibits the reaction [the compound results in increased cleavage of PARP1 protein] (PMID 24560772)
- [Etoposide co-treated with the compound co-treated with Bleomycin] results in decreased expression of PCBP2 protein (PMID 29733421)
- [the compound co-treated with RELB mutant form co-treated with TNF protein] results in decreased expression of PCCA mRNA (PMID 23625948)
- Chlorogenic Acid promotes the reaction [the compound results in increased expression of PCNA protein] (PMID 25043994)
- the compound inhibits the reaction [[9,10-Dimethyl-1,2-benzanthracene co-treated with Croton Oil] results in increased expression of PCNA mRNA] (PMID 37352108)
- the compound inhibits the reaction [[9,10-Dimethyl-1,2-benzanthracene co-treated with Croton Oil] results in increased expression of PCNA protein] (PMID 37352108)
- [3-(4-dimethylamino-naphthalen-1-ylmethylene)-1,3-dihydro-indol-2-one co-treated with the compound] results in increased expression of PDPN protein (PMID 34658261)
- Melatonin inhibits the reaction [the compound results in decreased expression of PECR mRNA] (PMID 35367536)
- [the compound co-treated with RELB mutant form co-treated with TNF protein] results in decreased expression of PHKB mRNA (PMID 23625948)
- pifithrin inhibits the reaction [the compound results in increased expression of PIDD1 mRNA] (PMID 15983031)
- PIWIL2 protein results in decreased susceptibility to the compound (PMID 21310163)
- PLK1 results in decreased susceptibility to the compound (PMID 22006019)
- [the compound co-treated with RELB mutant form] results in decreased expression of PLTP mRNA (PMID 23625948)
- POLB results in increased susceptibility to the compound (PMID 21357694)
- POLQ results in decreased susceptibility to the compound (PMID 21883722)
- [the compound co-treated with RELB mutant form] results in increased expression of POLR3GL mRNA (PMID 23625948)
- Melatonin inhibits the reaction [the compound results in decreased expression of PPARA mRNA] (PMID 35367536)
- Melatonin inhibits the reaction [the compound results in decreased expression of PPARA protein] (PMID 35367536)
- Aspirin inhibits the reaction [the compound results in decreased expression of PPARGC1A mRNA] (PMID 37179038)
- Linagliptin inhibits the reaction [the compound results in decreased expression of PPARGC1A protein] (PMID 32567747)
- Melatonin inhibits the reaction [the compound results in decreased expression of PPARGC1A mRNA] (PMID 35367536)
- [the compound co-treated with Lutein] results in decreased expression of PPP1R15B mRNA (PMID 24865317)
- [the compound co-treated with Lutein] results in decreased expression of PRDX6 mRNA (PMID 24865317)
- [the compound co-treated with Lutein] results in decreased expression of PRDX6B mRNA (PMID 24865317)
- Aspirin inhibits the reaction [the compound results in decreased expression of PRKAA1 protein] (PMID 37179038)
- 4-amino-5-(4-methylphenyl)-7-(tert-butyl)pyrazolo(3,4-d)pyrimidine inhibits the reaction [the compound promotes the reaction [SRC protein binds to PRKCD protein]] (PMID 21633170)
- 4-amino-5-(4-methylphenyl)-7-(tert-butyl)pyrazolo(3,4-d)pyrimidine inhibits the reaction [the compound results in increased phosphorylation of and results in increased activity of PRKCD protein] (PMID 21633170)
- AG 1879 inhibits the reaction [the compound promotes the reaction [SRC protein binds to PRKCD protein]] (PMID 21633170)
- AG 1879 inhibits the reaction [the compound results in increased phosphorylation of and results in increased activity of PRKCD protein] (PMID 21633170)
- the compound promotes the reaction [SRC protein binds to PRKCD protein] (PMID 21633170)
- [the compound promotes the reaction [SRC protein binds to PRKCD protein]] which results in increased activity of PRKCD protein (PMID 21633170)
- the compound results in increased phosphorylation of and results in increased activity of PRKCD protein (PMID 21633170)
- PRKCD results in increased susceptibility to the compound (PMID 21633170)
- PRKDC protein mutant form results in increased susceptibility to the compound (PMID 21324906)
- PRMT3 protein affects the reaction [the compound results in increased phosphorylation of TRP53 protein] (PMID 31256211)
- [3-(4-dimethylamino-naphthalen-1-ylmethylene)-1,3-dihydro-indol-2-one co-treated with the compound] results in decreased expression of PROX1 protein (PMID 34658261)
- [Etoposide co-treated with the compound co-treated with Bleomycin] results in decreased expression of PSMD13 protein (PMID 29733421)
- [the compound co-treated with RELB mutant form co-treated with TNF protein] results in increased expression of PSRC1 mRNA (PMID 23625948)
- Rutin inhibits the reaction [the compound results in increased phosphorylation of PTEN protein] (PMID 33031932)
- PTGES protein promotes the reaction [the compound results in increased expression of TNF protein] (PMID 20844471)
- [the compound co-treated with Lutein] results in decreased expression of PTGS1 mRNA (PMID 24865317)
- [5-aminoisoquinoline co-treated with the compound] results in decreased expression of PTGS2 protein (PMID 24676941)
- anemoside B4 inhibits the reaction [the compound results in increased expression of PTGS2 protein] (PMID 32991863)
- Chlorogenic Acid inhibits the reaction [the compound results in increased expression of PTGS2 protein] (PMID 25043994)
- the compound inhibits the reaction [[9,10-Dimethyl-1,2-benzanthracene co-treated with Croton Oil] results in increased expression of PTGS2 mRNA] (PMID 37352108)
- the compound inhibits the reaction [[9,10-Dimethyl-1,2-benzanthracene co-treated with Croton Oil] results in increased expression of PTGS2 protein] (PMID 37352108)
- diphenylmethyl selenocyanate inhibits the reaction [the compound results in increased expression of PTGS2 protein] (PMID 20942565)
- ferrostatin-1 inhibits the reaction [the compound results in increased expression of PTGS2 mRNA] (PMID 34785303)
- ferrostatin-1 inhibits the reaction [the compound results in increased expression of PTGS2 protein] (PMID 34785303)
- gap 27 peptide inhibits the reaction [the compound results in increased expression of PTGS2 mRNA] (PMID 34785303)
- gap 27 peptide inhibits the reaction [the compound results in increased expression of PTGS2 protein] (PMID 34785303)
- Luteolin inhibits the reaction [the compound results in increased expression of PTGS2 protein] (PMID 23770416)
- Minocycline inhibits the reaction [the compound results in increased expression of PTGS2 mRNA] (PMID 37769865)
- PTGS2 protein promotes the reaction [the compound results in increased expression of TNF protein] (PMID 20844471)
- [the compound co-treated with RELB mutant form co-treated with TNF protein] results in increased expression of PTP4A3 mRNA (PMID 23625948)
- LM11A-31 inhibits the reaction [the compound results in decreased phosphorylation of PTPN11 protein] (PMID 25277379)
- 3-(5-(2,3-dichlorophenyl)-1H-tetrazol-1-yl)methylpyridine inhibits the reaction [the compound results in increased expression of PYCARD protein] (PMID 25308879)
- ginsenoside Rg3 inhibits the reaction [the compound results in increased expression of PYCARD protein] (PMID 34423507)
- [the compound co-treated with RELB mutant form co-treated with TNF protein] results in increased expression of RAB14 mRNA (PMID 23625948)
- [the compound co-treated with RELB mutant form co-treated with TNF protein] results in increased expression of RAP1A mRNA (PMID 23625948)
- RAPGEF3 affects the susceptibility to [8-(4-chloro-phenylthio)-2'-O-methyladenosine-3'-5'-cyclic monophosphate results in decreased activity of the compound] (PMID 21745194)
- RAPGEF3 mutant form inhibits the reaction [8-(4-chloro-phenylthio)-2'-O-methyladenosine-3'-5'-cyclic monophosphate inhibits the reaction [the compound results in decreased localization of TJP1 protein]] (PMID 21745194)
- RAPGEF3 results in decreased susceptibility to the compound (PMID 21745194)
- 4-methyl-N1-(3-phenylpropyl)benzene-1,2-diamine inhibits the reaction [the compound results in increased expression of REL mRNA] (PMID 26546572)
- [3-(4-dimethylamino-naphthalen-1-ylmethylene)-1,3-dihydro-indol-2-one co-treated with the compound] results in increased phosphorylation of RELA protein (PMID 34658261)
- 4-methyl-N1-(3-phenylpropyl)benzene-1,2-diamine inhibits the reaction [the compound results in increased expression of RELA mRNA] (PMID 26546572)
- anemoside B4 inhibits the reaction [the compound results in increased phosphorylation of RELA protein] (PMID 32991863)
- aucubin inhibits the reaction [the compound results in increased expression of RELA protein] (PMID 32504734)
- Carbidopa inhibits the reaction [the compound results in increased phosphorylation of RELA protein] (PMID 34560070)
- Carnosine inhibits the reaction [the compound affects the localization of RELA protein] (PMID 29191451)
- [the compound co-treated with Lipopolysaccharides] results in increased expression of RELA protein (PMID 21148032)
- the compound inhibits the reaction [[9,10-Dimethyl-1,2-benzanthracene co-treated with Croton Oil] results in increased expression of RELA protein] (PMID 37352108)
- the compound inhibits the reaction [TNF protein affects the localization of RELA protein] (PMID 23103562)
- Curcumin inhibits the reaction [the compound results in increased phosphorylation of RELA protein] (PMID 36178099)
- Luteolin inhibits the reaction [the compound results in increased expression of RELA protein] (PMID 23770416)
- [Phosphorus, Dietary co-treated with 1-(4-(6-bromobenzo(1,3)dioxol-5-yl)-3a,4,5,9b-tetrahydro-3H-cyclopenta(c)quinolin-8-yl)ethanone] inhibits the reaction [the compound results in increased expression of RELA protein] (PMID 38795875)
- pyrazolanthrone inhibits the reaction [the compound inhibits the reaction [TNF protein affects the localization of RELA protein]] (PMID 23103562)
- Rosmarinic Acid inhibits the reaction [the compound affects the localization of RELA protein] (PMID 21526214)
- [sarpogrelate co-treated with Carbidopa] inhibits the reaction [the compound results in increased phosphorylation of RELA protein] (PMID 34560070)
- sarpogrelate inhibits the reaction [the compound results in increased phosphorylation of RELA protein] (PMID 34560070)
- [the compound co-treated with RELB mutant form co-treated with TNF protein] results in decreased expression of SEMA3C mRNA (PMID 23625948)
- [the compound co-treated with RELB mutant form co-treated with TNF protein] results in decreased expression of SLC22A4 mRNA (PMID 23625948)
- [the compound co-treated with RELB mutant form co-treated with TNF protein] results in decreased expression of SPIB mRNA (PMID 23625948)
- [the compound co-treated with RELB mutant form co-treated with TNF protein] results in decreased expression of SPRR1A mRNA (PMID 23625948)
- [the compound co-treated with RELB mutant form co-treated with TNF protein] results in decreased expression of TRIM2 mRNA (PMID 23625948)
- [the compound co-treated with RELB mutant form co-treated with TNF protein] results in decreased expression of UBD mRNA (PMID 23625948)
- [the compound co-treated with RELB mutant form co-treated with TNF protein] results in increased expression of RHPN1 mRNA (PMID 23625948)
- [the compound co-treated with RELB mutant form co-treated with TNF protein] results in increased expression of SEC14L2 mRNA (PMID 23625948)
- [the compound co-treated with RELB mutant form co-treated with TNF protein] results in increased expression of STBD1 mRNA (PMID 23625948)
- [the compound co-treated with RELB mutant form co-treated with TNF protein] results in increased expression of TMTC3 mRNA (PMID 23625948)
- [the compound co-treated with RELB mutant form co-treated with TNF protein] results in increased expression of TRP53I11 mRNA (PMID 23625948)
- [the compound co-treated with RELB mutant form co-treated with TNF protein] results in increased expression of TRPC1 mRNA (PMID 23625948)
- [the compound co-treated with RELB mutant form co-treated with TNF protein] results in increased expression of TTC9 mRNA (PMID 23625948)
- [the compound co-treated with RELB mutant form co-treated with TNF protein] results in increased expression of UBXN2B mRNA (PMID 23625948)
- [the compound co-treated with RELB mutant form co-treated with TNF protein] results in increased expression of ZFP37 mRNA (PMID 23625948)
- [the compound co-treated with RELB mutant form co-treated with TNF protein] results in increased expression of ZFR mRNA (PMID 23625948)
- [the compound co-treated with RELB mutant form] results in decreased expression of RGS3 mRNA (PMID 23625948)
- [the compound co-treated with RELB mutant form] results in decreased expression of SUCLG2 mRNA (PMID 23625948)
- REV3L protein results in decreased susceptibility to the compound (PMID 21068376)
- LM11A-31 inhibits the reaction [the compound results in increased activity of RHOA protein] (PMID 25277379)
- 4-methyl-N1-(3-phenylpropyl)benzene-1,2-diamine inhibits the reaction [the compound results in increased expression of RIPK1 protein] (PMID 26546572)
- 4-methyl-N1-(3-phenylpropyl)benzene-1,2-diamine inhibits the reaction [the compound results in increased expression of RIPK2 mRNA] (PMID 26546572)
- 4-methyl-N1-(3-phenylpropyl)benzene-1,2-diamine inhibits the reaction [the compound results in increased expression of RIPK3 protein] (PMID 26546572)
- trichostatin A promotes the reaction [the compound results in decreased phosphorylation of RPS6KB1 protein] (PMID 29476062)
- [the compound co-treated with Lutein] results in decreased expression of SCD1 mRNA (PMID 24865317)
- the compound promotes the reaction [TRP53 protein binds to SHC1 promoter] (PMID 26768586)
- ginkgolide B inhibits the reaction [the compound promotes the reaction [TRP53 protein binds to SHC1 promoter]] (PMID 26768586)
- ginkgolide B inhibits the reaction [the compound results in increased expression of SHC1 mRNA] (PMID 26768586)
- ginkgolide B inhibits the reaction [the compound results in increased expression of SHC1 protein] (PMID 26768586)
- TRP53 protein inhibits the reaction [ginkgolide B inhibits the reaction [the compound promotes the reaction [TRP53 protein binds to SHC1 promoter]]] (PMID 26768586)
- TRP53 protein inhibits the reaction [ginkgolide B inhibits the reaction [the compound results in increased expression of SHC1 mRNA]] (PMID 26768586)
- U 0126 inhibits the reaction [the compound results in increased phosphorylation of SHC1 protein] (PMID 20547441)
- the compound results in decreased expression of and results in decreased activity of SIRT1 protein (PMID 21593185)
- Resveratrol inhibits the reaction [the compound results in decreased expression of and results in decreased activity of SIRT1 protein] (PMID 21593185)
- SIRT1 mutant form inhibits the reaction [Resveratrol inhibits the reaction [the compound results in increased acetylation of TRP53 protein]] (PMID 21593185)
- SIRT3 promotes the reaction [Metformin inhibits the reaction [the compound affects the localization of SLC2A4 protein]] (PMID 36800006)
- SLC22A1 protein affects the susceptibility to the compound (PMID 31493026)
- [SLC22A1 protein affects the susceptibility to the compound] which affects the expression of TYSND1 protein (PMID 31493026)
- Chlorogenic Acid inhibits the reaction [the compound results in decreased expression of SLC22A2 protein] (PMID 25043994)

Compound: Cisplatin (MeSH D002945)
